EC 3.5.4.15: guanosine deaminase (BRENDA)
Reaction: guanosine + H2O = Xanthosine + NH3
Class: Hydrolases > Acting on carbon-nitrogen bonds, other than peptide bonds > In cyclic amidines
Synonyms: guanosine aminase, guanosine deaminase, GSDA, At5g28050
BRENDA pathways: purine metabolism
MetaCyc pathways: guanosine nucleotides degradation I

Protein in Arabidopsis thaliana: ecotype Col-0 [Dahncke 2013]; GSDA (Q94BU8) [Baccolini 2019, Schroeder 2018]
Natural substrates and products in Arabidopsis thaliana: 2'-deoxyguanosine + H2O -> 2'-deoxyxanthosine + NH3 [Dahncke 2013]; guanosine + H2O -> xanthosine + NH3 [Dahncke 2013, Baccolini 2019, Schroeder 2018]; no activity with adenine, adenosine, AMP, guanine, GMP, cytosine, cytidine, CMP, cyclic GMP, pterine, and tetrahydrofolate [Dahncke 2013]
KM in Arabidopsis thaliana: 0.264 mM for guanosine (at pH 8.0 and 40°C) [Dahncke 2013]; 0.5761 mM for 2'-deoxyguanosine (at pH 8.0 and 40°C) [Dahncke 2013]
kcat in Arabidopsis thaliana: 0.611 s-1 for 2'-deoxyguanosine (at pH 8.0 and 40°C) [Dahncke 2013]; 1.753 s-1 for guanosine (at pH 8.0 and 40°C) [Dahncke 2013]
kcat/KM in Arabidopsis thaliana: 1.061 mM-1 s-1 for 2'-deoxyguanosine (at pH 8.0 and 40°C) [Dahncke 2013]; 6.642 mM-1 s-1 for guanosine (at pH 8.0 and 40°C) [Dahncke 2013]
Function in Arabidopsis thaliana: metabolism (purine nucleotide catabolism depends to a great extent on the guanosine deaminase reaction) [Baccolini 2019]; malfunction (accumulation of guanosine in a guanosine deaminase mutant strongly enhances dark stress symptoms) [Schroeder 2018]; metabolism (the enzyme is involved in purine nucleoside catabolism) [Schroeder 2018]
Localisation in Arabidopsis thaliana: cytosol [Dahncke 2013]
Source tissue in Arabidopsis thaliana: flower [Dahncke 2013]; leaf [Dahncke 2013]; root [Dahncke 2013]; silique [Dahncke 2013]
Subunits in Arabidopsis thaliana: x * 45000, enzyme-yellow fluorescent protein complex, SDS-PAGE [Dahncke 2013]
Molecular weight in Arabidopsis thaliana: 45000 Da (x * 45000, enzyme-yellow fluorescent protein complex, SDS-PAGE) [Dahncke 2013]
Cloning in Arabidopsis thaliana: expressed in Nicotiana benthamiana [Dahncke 2013]
Purification in Arabidopsis thaliana: affinity column chromatography [Dahncke 2013]
Names used in Arabidopsis thaliana: GSDA [Dahncke 2013, Baccolini 2019, Schroeder 2018]; guanosine deaminase [Dahncke 2013]; At5g28050 [Baccolini 2019]

Protein in Camellia sinensis: studied in [Negishi 1994]
Natural substrates and products in Camellia sinensis: adenine + H2O -> allopurinol + NH3 [Negishi 1994]; adenosine + H2O -> inosine + NH3 [Negishi 1994]; cytidine + H2O -> uridine + NH3 [Negishi 1994]
Substrates and products in Camellia sinensis: 2'-deoxyguanosine + H2O -> 2'-deoxyxanthosine + NH3 [Negishi 1994]; guanosine + H2O -> xanthosine + NH3 [Negishi 1994]
Inhibitors (-) in Camellia sinensis: Cd2+ [Negishi 1994]; Cu2+ [Negishi 1994]; p-chloromercuribenzoate [Negishi 1994]; Pb2+ [Negishi 1994]; Zn2+ [Negishi 1994]
KM in Camellia sinensis: 0.0098 mM for guanosine [Negishi 1994]
Specific activity in Camellia sinensis: 143 µmol/min/mg [Negishi 1994]
Source tissue in Camellia sinensis: leaf [Negishi 1994]
Molecular weight in Camellia sinensis: 18000 Da (gel filtration) [Negishi 1994]
Temperature optimum in Camellia sinensis: 40 °C (rapidly decreased above 50°C) [Negishi 1994]
Storage in Camellia sinensis: -20°C, 7 days [Negishi 1994]
Application in Camellia sinensis: medicine (caffeine biosynthesis and purine metabolism) [Negishi 1994]

Protein in Pseudomonas putida: studied in [Zielke 1971, Ishida 1969]
Natural substrates and products in Pseudomonas putida: guanosine + H2O -> xanthosine + NH3 [Zielke 1971, Ishida 1969]
Substrates and products in Pseudomonas putida: 2'-deoxyguanosine + H2O -> 2'-deoxyxanthosine + NH3 [Zielke 1971, Ishida 1969]; 8-azaguanosine + H2O -> 8-azaxanthosine + NH3 [Zielke 1971, Ishida 1969]
Inhibitors (-) in Pseudomonas putida: 4-Amino-5-imidazole carboxamide ribonucleoside [Ishida 1969]; Al3+ [Ishida 1969]; Cd2+ [Ishida 1969]; Co2+ [Ishida 1969]; Cu2+ [Ishida 1969]; Hg2+ [Ishida 1969]; Mn2+ [Ishida 1969]
KM in Pseudomonas putida: 0.036 mM for guanosine [Zielke 1971, Ishida 1969]; 0.062 mM for deoxyguanosine [Zielke 1971, Ishida 1969]; 0.122 mM for 8-azaguanosine [Zielke 1971, Ishida 1969]
Molecular weight in Pseudomonas putida: 10000-20000 Da (gel filtration) [Zielke 1971, Ishida 1969]
pH optimum in Pseudomonas putida: 6-6.5 [Zielke 1971, Ishida 1969]
pH range in Pseudomonas putida: 4.5-9 [Ishida 1969]

Protein in Pseudomonas putida No. 149: studied in [Zielke 1971, Ishida 1969]
Natural substrates and products in Pseudomonas putida No. 149: guanosine + H2O -> xanthosine + NH3 [Zielke 1971, Ishida 1969]
Substrates and products in Pseudomonas putida No. 149: 2'-deoxyguanosine + H2O -> 2'-deoxyxanthosine + NH3 [Zielke 1971, Ishida 1969]; 8-azaguanosine + H2O -> 8-azaxanthosine + NH3 [Zielke 1971, Ishida 1969]

Protein in Rattus norvegicus: studied in [Davies 1979]
Specific activity in Rattus norvegicus: 62.4-486 µmol/min/mg (different brain areas, activity via nucleoside phosphorylase and guanine deaminase) [Davies 1979]
Source tissue in Rattus norvegicus: brain [Davies 1979]

Protein in Homo sapiens: studied in [Kalkan 1999]
Natural substrates and products in Homo sapiens: guanosine + H2O -> xanthosine + NH3 [Kalkan 1999]

References:
[Davies 1979] Davies, L.P.; Taylor, K.M. Rat brain guanine deaminase; correlation with regional levels of cyclic GMP phosphodiesterase (1979), J. Neurochem., 33, 951-952.
[Zielke 1971] Zielke, C.L.; Suelter, C.H. Purine, purine nucleoside, and purine nucleotide aminohydrolases (1971), Enzyme, 4, 47-78.
[Ishida 1969] Ishida, Y.; Shirafuji, H.; Kida, M.; Yoneda, M. Studies on the guanosine degrading system in bacterial cell. Part III. Purification and properties of guanosine deaminase (1969), Agric. Biol. Chem., 33, 384-390.
[Kalkan 1999] Kalkan, A.; Bulut, V.; Erel, O.; Avci, S.; Bingol, N.K. Adenosine deaminase and guanosine deaminase activities in sera of patients with viral hepatitis (1999), Mem. Inst. Oswaldo Cruz, 94, 383-386.
[Negishi 1994] Negishi, O.; Ozawa, T.; Imagawa, H. Guanosine deaminase and guanine deaminase from tea leaves (1994), Biosci. Biotechnol. Biochem., 58, 1277-1281.
[Dahncke 2013] Dahncke, K.; Witte, C.P. Plant purine nucleoside catabolism employs a guanosine deaminase required for the generation of xanthosine in Arabidopsis (2013), Plant Cell, 25, 4101-4109.
[Baccolini 2019] Baccolini, C.; Witte, C.P. AMP and GMP catabolism in Arabidopsis converge on xanthosine, which is degraded by a nucleoside hydrolase heterocomplex (2019), Plant Cell, 31, 734-751 .
[Schroeder 2018] Schroeder, R.Y.; Zhu, A.; Eubel, H.; Dahncke, K.; Witte, C.P. The ribokinases of Arabidopsis thaliana and Saccharomyces cerevisiae are required for ribose recycling from nucleotide catabolism, which in plants is not essential to survive prolonged dark stress (2018), New Phytol., 217, 233-244 .